Reaction: 1,2-Diacyl-3-O-galactosyl-sn-glycerol(20:5(5Z,8Z,11Z,14Z,17Z)/16:1(9Z)) + 2 a reduced ferredoxin [iron-sulfur] cluster + O2 = 1,2-Diacyl-3-O-galactosyl-sn-glycerol(20:5(5Z,8Z,11Z,14Z,17Z)/16:2(9Z,12Z)) + 2 an oxidized ferredoxin [iron-sulfur] cluster + 2 H2O
Not balanced or not checked.
Compounds:
- 1,2-Diacyl-3-O-galactosyl-sn-glycerol(20:5(5Z,8Z,11Z,14Z,17Z)/16:1(9Z)) (MNXM1093378; biggM:mgdg205n31619Z)
- a reduced ferredoxin [iron-sulfur] cluster (MNXM169; metacycM:Reduced-ferredoxins), Fe2S2*8, charge 1, SMILES [*][*][Fe+2]1([*][*])[S-2][Fe+3]([*][*])([*][*])[S-2]1
- O2 (MNXM735438; chebi:15379), O2, charge 0, SMILES O=O
- 1,2-Diacyl-3-O-galactosyl-sn-glycerol(20:5(5Z,8Z,11Z,14Z,17Z)/16:2(9Z,12Z)) (MNXM1093379; biggM:mgdg205n3162n4)
- an oxidized ferredoxin [iron-sulfur] cluster (MNXM178; metacycM:Oxidized-ferredoxins), Fe2S2*8, charge 2, SMILES [*][*][Fe+3]1([*][*])[S-2][Fe+3]([*][*])([*][*])[S-2]1
- H2O (WATER; mnx:WATER), H2O, charge 0, SMILES [H]O[H]

The same reaction in each source database:
- BiGG: 2 Oxidized ferredoxin + 2 H2O H2O + 1,2-Diacyl-3-O-galactosyl-sn-glycerol(20:5(5Z,8Z,11Z,14Z,17Z)/16:2(9Z,12Z)) = 2 Reduced ferredoxin + 2 H+ + O2 O2 + 1,2-Diacyl-3-O-galactosyl-sn-glycerol(20:5(5Z,8Z,11Z,14Z,17Z)/16:1(9Z))

Names: Delta-12 desaturase (20:5(5Z,8Z,11Z,14Z,17Z)/16:2(9Z,12Z))(MGDG sn-2)

Source identifiers: BiGG MGDGD12DS_EPA_HDDE_sn2_h
MetaNetX MNXR159609
